AKR1C3 (aldo-keto reductase family 1, member C3 (3-alpha hydroxysteroid dehydrogenase, type II))
Signalling relations curated in SPIKE. Organism: Homo sapiens.

- Interacts with: RIF1 (Y2H) [PMID 17145710]; ZHX1 (IP) [PMID 16169070, 16713569]; ACIN1 (IP) [PMID 16169070]; UBE2W (Y2H) [PMID 16169070, 17145710]; LRIF1 (Y2H) [PMID 16169070]; MAGEA11 (IP) [PMID 16189514]